Organism: Streptococcus pyogenes serotype M12 (strain MGAS2096)

Sub-pathway: malonyl-CoA from acetyl-CoA
Step 1 of 1: Acetyl-coenzyme A carboxylase carboxyl transferase subunit alpha, gene accA (MGAS2096_Spy1511), UniProt Q1JA98, EC 2.1.3.15
  N(6)-carboxybiotinyl-L-lysyl-[protein] + acetyl-CoA = N(6)-biotinyl-L-lysyl-[protein] + malonyl-CoA [RHEA:54728]
  Location: Cytoplasm
  Evidence for the pathway: by sequence model
Step 1 of 1: Acetyl-coenzyme A carboxylase carboxyl transferase subunit beta, gene accD (MGAS2096_Spy1512), UniProt Q1JA97, EC 2.1.3.15
  N(6)-carboxybiotinyl-L-lysyl-[protein] + acetyl-CoA = N(6)-biotinyl-L-lysyl-[protein] + malonyl-CoA [RHEA:54728]
  Cofactors: Zn(2+)
  Location: Cytoplasm
  Function: Component of the acetyl coenzyme A carboxylase (ACC) complex. Biotin carboxylase (BC) catalyzes the carboxylation of biotin on its carrier protein (BCCP) and then the CO(2) group is transferred by the transcarboxylase to acetyl-CoA to form malonyl-CoA.
  Evidence for the pathway: by sequence model

Pathway: malonyl-CoA biosynthesis (lipid metabolism) in Streptococcus pyogenes serotype M12 (strain MGAS2096).
